IL8: innate immunity interactions
Curated in InnateDB. Organism: Homo sapiens.

A2M interacts with IL8 (physical association). comigration in non denaturing gel electrophoresis, PMID 9029135; solid phase assay, PMID 9029135
AHR physically interacts with IL8 (physical interaction; IL8 dna). electrophoretic mobility supershift assay, monocyte, histiocytic lymphoma cell, PMID 17823304
BCL3 interacts with IL8 (physical association; BCL3 dna, IL8 dna). chromatin immunoprecipitation assay, lymphocyte, T-lymphocyte cell line, PMID 25089799
BRD4 interacts with IL8 (physical association; IL8 dna). chromatin immunoprecipitation assay, epithelial cell, bronchial epithelial cell line, PMID 24761865
CXCR1 physically interacts with IL8 (physical interaction; IL8 dna). x-ray crystallography, PMID 10368283; affinity chromatography technology, PMID 10206993; biochemical, PMID 9725262; biochemical, PMID 9553055; biochemical, PMID 8550564; biochemical, PMID 9195914; competition binding, embryonic kidney cell line, PMID 8702798; competition binding, T cell, PMID 9485196; unspecified method, PMID 15133028
CXCR2 physically interacts with IL8 (physical interaction; IL8 dna). experimental interaction detection, PMID 10216072; biochemical, PMID 9725262; affinity chromatography technology, PMID 10206993; biochemical, PMID 9553055; biochemical, PMID 7559482; experimental interaction detection, PMID 8550564; biochemical, PMID 9195914; isothermal titration calorimetry, PMID 9464567; competition binding, embryonic kidney cell line, PMID 8702798; competition binding, T cell, PMID 9485196; pull down, PMID 9464567; surface plasmon resonance, PMID 22904195
Cleavage reaction involving ELANE and IL8 (protein cleavage; ELANE as enzyme, IL8 as enzyme target). protease assay, PMID 9029135
Cleavage reaction involving IL8 and MMP1 (protein cleavage; MMP1 as enzyme, IL8 as enzyme target). protease assay, PMID 17375198; protease assay, PMID 18660381
Cleavage reaction involving IL8 and MMP13 (protein cleavage; MMP13 as enzyme, IL8 as enzyme target). protease assay, PMID 17375198
Cleavage reaction involving IL8 and MMP8 (protein cleavage; MMP8 as enzyme, IL8 as enzyme target). protease assay, PMID 17375198
Cleavage reaction involving IL8 and MMP9 (protein cleavage; MMP9 as enzyme, IL8 as enzyme target). protease assay, PMID 17375198; protease assay, PMID 18660381
Cleavage reaction involving MMP12 and IL8 (protein cleavage; MMP12 as enzyme, IL8 as enzyme target). protease assay, PMID 18660381
Complex of 3 interactors (physical association; IL8 dna). chromatin immunoprecipitation assay, astrocyte, astrocytoma cell line, PMID 27913583
Complex of 3 interactors (physical association; IL8 dna). electrophoretic mobility supershift assay, fibroblast, kidney cell line, PMID 8413306
Complex of 4 interactors (physical association; IL8 dna). coimmunoprecipitation, epithelial cell, bronchial epithelial cell, PMID 11509627
Complex of 4 interactors (physical association; IL8 dna). electrophoretic mobility supershift assay, epithelial cell, cervical cancer cell line, PMID 8413306
Complex of 5 interactors (physical association; IL8 dna). electrophoretic mobility supershift assay, epithelial cell, cervical cancer cell line, PMID 8413306
DARC interacts with IL8 (physical association). affinity chromatography technology, PMID 10206993; biochemical, PMID 8558064; competition binding, lymphocyte, chronic myeloid leukemia cell, PMID 9195930; competition binding, lymphocyte, chronic lymphocytic leukemia cell, PMID 7592830; competition binding, lymphocyte, chronic myeloid leukemia cell, PMID 8132497; saturation binding, embryonic kidney cell line, PMID 15720550; biochemical, PMID 7592830; biochemical, PMID 9195930
DARC interacts with IL8 (physical association; IL8 dna). affinity chromatography technology, PMID 10206993; biochemical, PMID 8558064; competition binding, lymphocyte, chronic myeloid leukemia cell, PMID 9195930; competition binding, lymphocyte, chronic lymphocytic leukemia cell, PMID 7592830; competition binding, lymphocyte, chronic myeloid leukemia cell, PMID 8132497; saturation binding, embryonic kidney cell line, PMID 15720550; biochemical, PMID 7592830; biochemical, PMID 9195930
DNMT1 interacts with IL8 (physical association; IL8 dna). chromatin immunoprecipitation assay, astrocyte, astrocytoma cell line, PMID 27913583
DNMT3A interacts with IL8 (physical association; IL8 dna). chromatin immunoprecipitation assay, astrocyte, astrocytoma cell line, PMID 27913583
DNMT3B interacts with IL8 (physical association; IL8 dna). chromatin immunoprecipitation assay, astrocyte, astrocytoma cell line, PMID 27913583
EP300 interacts with IL8 (physical association; IL8 dna). chromatin immunoprecipitation assays, T cell, T-lymphocyte cell line, PMID 15286281
EP300 physically interacts with IL8 (physical interaction; IL8 dna). chromatin immunoprecipitation assays, epithelial cell, prostate cancer cell line, PMID 15494311; cross-linking study, PMID 15494311
FOS interacts with IL8 (physical association). chromatin immunoprecipitation array, epithelial cell, colonic adenocarcinoma cell line, PMID 19173296; unspecified method, PMID 15615716
FOS physically interacts with IL8 (physical interaction; IL8 dna). electrophoretic mobility supershift assay, epithelial cell, gastric cancer cell line, PMID 15057743
HDAC1 interacts with IL8 (physical association; IL8 dna). chromatin immunoprecipitation assay, astrocyte, astrocytoma cell line, PMID 27913583
HDAC2 interacts with IL8 (physical association; IL8 dna). chromatin immunoprecipitation assay, astrocyte, astrocytoma cell line, PMID 27913583
HDAC3 interacts with IL8 (physical association; IL8 dna). chromatin immunoprecipitation assay, astrocyte, astrocytoma cell line, PMID 27913583
IL8 interacts with CEBPB (physical association). chromatin immunoprecipitation assays, epithelial cell, eye, PMID 19064995; electrophoretic mobility supershift assay, epithelial cell, eye, PMID 19064995; unspecified method, PMID 8413306; chromatin immunoprecipitation assay, keratinocyte, keratinocyte cell line, PMID 27856305
IL8 interacts with CEBPB (physical association; IL8 dna). chromatin immunoprecipitation assays, epithelial cell, eye, PMID 19064995; electrophoretic mobility supershift assay, epithelial cell, eye, PMID 19064995; unspecified method, PMID 8413306; chromatin immunoprecipitation assay, keratinocyte, keratinocyte cell line, PMID 27856305
IL8 interacts with CEBPB (transcriptional regulation; IL8 dna). chromatin immunoprecipitation assay, neutrophil, PMID 24038085
IL8 interacts with CREB1 (transcriptional regulation; IL8 dna). chromatin immunoprecipitation assay, neutrophil, PMID 24038085
IL8 interacts with CTNNB1 (physical association). chromatin immunoprecipitation array, epithelial cell, colonic adenocarcinoma cell line, PMID 19173296
IL8 interacts with CXCR1 (physical association). competition binding, kidney cell line, PMID 8245475; competition binding, T cell, T-lymphocyte cell line, PMID 12628493; competition binding, kidney cell line, PMID 8662882; saturation binding, kidney, PMID 1840701; nuclear magnetic resonance, PMID 10368283
IL8 interacts with CXCR1 (physical association; IL8 dna). competition binding, kidney cell line, PMID 8245475; competition binding, T cell, T-lymphocyte cell line, PMID 12628493; competition binding, kidney cell line, PMID 8662882; saturation binding, kidney, PMID 1840701; nuclear magnetic resonance, PMID 10368283
IL8 interacts with CXCR2 (physical association). competition binding, kidney cell line, PMID 8245475; competition binding, kidney cell line, PMID 9126332; competition binding, T cell, T-lymphocyte cell line, PMID 12628493; competition binding, lymphocyte, chronic lymphocytic leukemia cell, PMID 7592830; competition binding, kidney cell line, PMID 8662882; competition binding, fibroblast, kidney, PMID 19190236; scintillation proximity assay, PMID 23597562
IL8 interacts with Darc (physical association). competition binding, bone marrow, PMID 17416748
IL8 interacts with EGR1 (physical association). chromatin immunoprecipitation assay, melanoma cell line, PMID 18988806; chromatin immunoprecipitation assay, epithelial cell, prostate cancer cell line, PMID 19837667
IL8 interacts with EGR1 (physical association; IL8 dna). chromatin immunoprecipitation assay, melanoma cell line, PMID 18988806; chromatin immunoprecipitation assay, epithelial cell, prostate cancer cell line, PMID 19837667
IL8 interacts with EHMT1 (physical association). chromatin immunoprecipitation assay, epithelial cell, osteosarcoma cell line, PMID 21131967
IL8 interacts with ELAVL1 (physical association). coimmunoprecipitation, epithelial cell, breast carcinoma cell, PMID 15514971; anti bait coimmunoprecipitation, saliva, PMID 18650551; coimmunoprecipitation, epithelial cell, colorectal adenocarcinoma cell line, PMID 19591856
IL8 interacts with ELAVL1 (physical association; IL8 dna). coimmunoprecipitation, epithelial cell, breast carcinoma cell, PMID 15514971; anti bait coimmunoprecipitation, saliva, PMID 18650551; coimmunoprecipitation, epithelial cell, colorectal adenocarcinoma cell line, PMID 19591856
IL8 interacts with ELAVL1 (physical association; IL8 rna). coimmunoprecipitation, epithelial cell, breast carcinoma cell, PMID 15514971; anti bait coimmunoprecipitation, saliva, PMID 18650551; coimmunoprecipitation, epithelial cell, colorectal adenocarcinoma cell line, PMID 19591856
IL8 interacts with GNAI2 (physical association). anti bait coimmunoprecipitation, neutrophil, PMID 8662698
IL8 interacts with HNRNPD (physical association; IL8 dna). anti bait coimmunoprecipitation, saliva, PMID 18650551
IL8 interacts with IKBKB (physical association; IL8 dna). chromatin immunoprecipitation assays, PMID 15494311; cross-linking study, PMID 15494311
IL8 interacts with IRF1 (physical association; IRF1 dna, IL8 dna). affinity chromatography technology, osteosarcoma cell line, PMID 18198374
IL8 interacts with IRF3 (physical association; IL8 dna). affinity chromatography technology, osteosarcoma cell line, PMID 18198374
IL8 interacts with IRF3 (transcriptional regulation; IL8 dna). chromatin immunoprecipitation assays, epithelial cell, hepatoma cell line, PMID 17035306
IL8 interacts with JUN (physical association). chromatin immunoprecipitation assays, epithelial cell, eye, PMID 19064995; electrophoretic mobility supershift assay, epithelial cell, eye, PMID 19064995; unspecified method, PMID 19064995; affinity chromatography technology, osteosarcoma cell line, PMID 18198374; chromatin immunoprecipitation assay, keratinocyte, keratinocyte cell line, PMID 27856305
IL8 interacts with JUN (physical association; IL8 dna). chromatin immunoprecipitation assays, epithelial cell, eye, PMID 19064995; electrophoretic mobility supershift assay, epithelial cell, eye, PMID 19064995; unspecified method, PMID 19064995; affinity chromatography technology, osteosarcoma cell line, PMID 18198374; chromatin immunoprecipitation assay, keratinocyte, keratinocyte cell line, PMID 27856305
IL8 interacts with NFKB1 (physical association). electrophoretic mobility supershift assay, epithelial cell, cornea, PMID 15223809; chromatin immunoprecipitation assays, epithelial cell, cornea, PMID 15223809; affinity chromatography technology, osteosarcoma cell line, PMID 18198374; chromatin immunoprecipitation assay, epithelial cell, prostate cancer cell line, PMID 19837667
IL8 interacts with NFKB1 (physical association; IL8 dna). electrophoretic mobility supershift assay, epithelial cell, cornea, PMID 15223809; chromatin immunoprecipitation assays, epithelial cell, cornea, PMID 15223809; affinity chromatography technology, osteosarcoma cell line, PMID 18198374; chromatin immunoprecipitation assay, epithelial cell, prostate cancer cell line, PMID 19837667
IL8 interacts with PF4 (physical association). surface plasmon resonance, PMID 12586630; nuclear magnetic resonance, PMID 12586630
IL8 interacts with PIGR (physical association). coimmunoprecipitation, bronchial epithelial cell, PMID 11509627
IL8 interacts with RELA (physical association). chromatin immunoprecipitation assays, T cell, T-cell lymphoma cell, PMID 18045535; chromatin immunoprecipitation assays, epithelial cell, eye, PMID 19064995; electrophoretic mobility supershift assay, epithelial cell, eye, PMID 19064995; electrophoretic mobility supershift assay, epithelial cell, cornea, PMID 15223809; chromatin immunoprecipitation assays, epithelial cell, cornea, PMID 15223809; chromatin immunoprecipitation array, epithelial cell, colonic adenocarcinoma cell line, PMID 19173296; chromatin immunoprecipitation assays, bladder transitional cell carcinoma cell line, PMID 18694960; unspecified method, PMID 8413306; affinity chromatography technology, osteosarcoma cell line, PMID 18198374; chromatin immunoprecipitation assays, small cell lung cancer cell line, PMID 19903813; chromatin immunoprecipitation array, T cell, PMID 18045535; chromatin immunoprecipitation assays, epithelial cell, bronchial epithelial cell line, PMID 15485852; chromatin immunoprecipitation assays, epithelial cell, cervical cancer cell line, PMID 14527995; chromatin immunoprecipitation assay, epithelial cell, prostate cancer cell line, PMID 19837667; chromatin immunoprecipitation assay, epithelial cell, osteosarcoma cell line, PMID 21131967; chromatin immunoprecipitation assay, T cell, T-lymphocyte cell line, PMID 21399639; chromatin immunoprecipitation assay, smooth muscle cell, aorta smooth muscle cell line, PMID 15531761; chromatin immunoprecipitation assay, epithelial cell, intestinal epithelium, PMID 24129565; chromatin immunoprecipitation assay, epithelial cell, bronchial epithelial cell line, PMID 24761865; chromatin immunoprecipitation assay, epithelial cell, colorectal cancer cell line, PMID 24634218; chromatin immunoprecipitation assay, granulocyte, PMID 27038042; chromatin immunoprecipitation assay, keratinocyte, keratinocyte cell line, PMID 27856305; chromatin immunoprecipitation assay, epithelial cell, breast adenocarcinoma cell line, PMID 26220208
IL8 interacts with RELA (physical association; IL8 dna). chromatin immunoprecipitation assays, T cell, T-cell lymphoma cell, PMID 18045535; chromatin immunoprecipitation assays, epithelial cell, eye, PMID 19064995; electrophoretic mobility supershift assay, epithelial cell, eye, PMID 19064995; electrophoretic mobility supershift assay, epithelial cell, cornea, PMID 15223809; chromatin immunoprecipitation assays, epithelial cell, cornea, PMID 15223809; chromatin immunoprecipitation array, epithelial cell, colonic adenocarcinoma cell line, PMID 19173296; chromatin immunoprecipitation assays, bladder transitional cell carcinoma cell line, PMID 18694960; unspecified method, PMID 8413306; affinity chromatography technology, osteosarcoma cell line, PMID 18198374; chromatin immunoprecipitation assays, small cell lung cancer cell line, PMID 19903813; chromatin immunoprecipitation array, T cell, PMID 18045535; chromatin immunoprecipitation assays, epithelial cell, bronchial epithelial cell line, PMID 15485852; chromatin immunoprecipitation assays, epithelial cell, cervical cancer cell line, PMID 14527995; chromatin immunoprecipitation assay, epithelial cell, prostate cancer cell line, PMID 19837667; chromatin immunoprecipitation assay, epithelial cell, osteosarcoma cell line, PMID 21131967; chromatin immunoprecipitation assay, T cell, T-lymphocyte cell line, PMID 21399639; chromatin immunoprecipitation assay, smooth muscle cell, aorta smooth muscle cell line, PMID 15531761; chromatin immunoprecipitation assay, epithelial cell, intestinal epithelium, PMID 24129565; chromatin immunoprecipitation assay, epithelial cell, bronchial epithelial cell line, PMID 24761865; chromatin immunoprecipitation assay, epithelial cell, colorectal cancer cell line, PMID 24634218; chromatin immunoprecipitation assay, granulocyte, PMID 27038042; chromatin immunoprecipitation assay, keratinocyte, keratinocyte cell line, PMID 27856305; chromatin immunoprecipitation assay, epithelial cell, breast adenocarcinoma cell line, PMID 26220208
IL8 interacts with RPS3 (physical association). chromatin immunoprecipitation assays, T cell, T-cell lymphoma cell, PMID 18045535; chromatin immunoprecipitation assay, T cell, T-lymphocyte cell line, PMID 21399639
IL8 interacts with RPS3 (physical association; IL8 dna). chromatin immunoprecipitation assays, T cell, T-cell lymphoma cell, PMID 18045535; chromatin immunoprecipitation assay, T cell, T-lymphocyte cell line, PMID 21399639
IL8 interacts with SDC1 (physical association). coimmunoprecipitation, neutrophil, peripheral blood, PMID 12902511; anti bait coimmunoprecipitation, neutrophil, PMID 12902511
IL8 interacts with SDC1 (physical association; IL8 dna). coimmunoprecipitation, neutrophil, peripheral blood, PMID 12902511; anti bait coimmunoprecipitation, neutrophil, PMID 12902511
IL8 interacts with TIAL1 (physical association). coimmunoprecipitation, epithelial cell, breast carcinoma cell, PMID 15514971
IL8 physically associates with IL8 (physical association). nuclear magnetic resonance, PMID 2184886; x-ray crystallography, PMID 1988949; cross-linking study, PMID 8195702
IL8 physically interacts with CHUK (physical interaction; IL8 dna). chromatin immunoprecipitation assays, epithelial cell, prostate cancer cell line, PMID 15494311; cross-linking study, PMID 15494311
IL8 physically interacts with HDAC3 (physical interaction; IL8 dna). chromatin immunoprecipitation assays, epithelial cell, prostate cancer cell line, PMID 15494311; cross-linking study, PMID 15494311
IL8 physically interacts with HIST3H3 (physical interaction; IL8 dna). chromatin immunoprecipitation assays, epithelial cell, prostate cancer cell line, PMID 15494311; cross-linking study, PMID 15494311
IL8 physically interacts with IRF1 (physical interaction; IL8 dna). electrophoretic mobility supershift assay, epithelial cell, gastric cancer cell line, PMID 15057743
IL8 physically interacts with JUN (physical interaction; IL8 dna). electrophoretic mobility supershift assay, epithelial cell, gastric cancer cell line, PMID 15057743
IL8 physically interacts with NCOR2 (physical interaction; IL8 dna). chromatin immunoprecipitation assays, epithelial cell, prostate cancer cell line, PMID 15494311; cross-linking study, PMID 15494311
IL8 physically interacts with NFKB1 (physical interaction; IL8 dna). electrophoretic mobility supershift assay, epithelial cell, gastric cancer cell line, PMID 15057743; chromatin immunoprecipitation assays, epithelial cell, prostate cancer cell line, PMID 15494311; electrophoretic mobility supershift assay, fibroblast, kidney cell line, PMID 8413306; cross-linking study, PMID 15494311
IL8 physically interacts with NR3C1 (physical interaction; IL8 dna). chromatin immunoprecipitation assays, epithelial cell, cervical cancer cell line, PMID 15489293
IL8 physically interacts with REL (physical interaction; IL8 dna). electrophoretic mobility supershift assay, fibroblast, kidney cell line, PMID 8413306
IL8 physically interacts with RELA (physical interaction; IL8 dna). electrophoretic mobility supershift assay, epithelial cell, gastric cancer cell line, PMID 15057743; chromatin immunoprecipitation assays, epithelial cell, prostate cancer cell line, PMID 15494311; chromatin immunoprecipitation assays, immature myeloid dendritic cell, peripheral blood mononuclear cell, PMID 12820969; chromatin immunoprecipitation assays, epithelial cell of lung, lung adenocarcinoma cell line, PMID 17447895; electrophoretic mobility supershift assay, fibroblast, kidney cell line, PMID 8413306; chromatin immunoprecipitation assays, epithelial cell, cervical cancer cell line, PMID 15489293; cross-linking study, PMID 15494311
IL8 physically interacts with RELB (physical interaction; IL8 dna). electrophoretic mobility supershift assay, monocyte, histiocytic lymphoma cell, PMID 17823304
IL8 physically interacts with TRIP6 (physical interaction; IL8 dna). chromatin immunoprecipitation assays, epithelial cell, cervical cancer cell line, PMID 15489293
KHSRP interacts with IL8 (physical association). coimmunoprecipitation, epithelial cell, breast carcinoma cell, PMID 15514971
KLF6 interacts with IL8 (physical association; IL8 dna). chromatin immunoprecipitation assay, epithelial cell, colorectal cancer cell line, PMID 24634218
REL interacts with IL8 (physical association; IL8 dna). chromatin immunoprecipitation assay, granulocyte, PMID 27038042